MNXR165203: reaction in the MetaNetX namespace

Reaction: 2 malonyl-CoA (MNXM1106093) + (E)-cinnamoyl-CoA (MNXM1372622) + 2 H(+) (MNXM1) + a holo acp domain within a [polyketide synthase] (MNXM3339) = 2 CO2 (MNXM13) + 3 CoA (MNXM727276) + (6E)-3,5-dioxo-7-phenylhept-6-enoyl-[styrylpyrone synthase] (MNXM744047)
Mass and charge balanced.
Compounds:
- malonyl-CoA (MNXM1106093; chebi:57384), C24H33N7O19P3S, charge -5, SMILES CC(C)(COP(=O)([O-])OP(=O)([O-])OC[C@H]1O[C@@H](N2C=NC3=C2N=CN=C3N)[C@H](O)[C@@H]1OP(=O)([O-])[O-])[C@@H](O)C(=O)NCCC(=O)NCCSC(=O)CC(=O)[O-]
- (E)-cinnamoyl-CoA (MNXM1372622; chebi:57252), C30H38N7O17P3S, charge -4, SMILES CC(C)(COP(=O)([O-])OP(=O)([O-])OC[C@H]1O[C@@H](N2C=NC3=C2N=CN=C3N)[C@H](O)[C@@H]1OP(=O)([O-])[O-])[C@@H](O)C(=O)NCCC(=O)NCCSC(=O)/C=C/C1=CC=CC=C1
- H(+) (MNXM1; mnx:PROTON), H, charge 1, SMILES [H+]
- a holo acp domain within a [polyketide synthase] (MNXM3339; metacycM:Polyketide-ACP-Proteins), C14H25N3O8PS*2, charge -1, SMILES [*]N[C@@H](COP(=O)([O-])OCC(C)(C)[C@@H](O)C(=O)NCCC(=O)NCCS)C([*])=O
- CO2 (MNXM13; chebi:16526), CO2, charge 0, SMILES O=C=O
- CoA (MNXM727276; chebi:57287), C21H32N7O16P3S, charge -4, SMILES CC(C)(COP(=O)([O-])OP(=O)([O-])OC[C@H]1O[C@@H](N2C=NC3=C2N=CN=C3N)[C@H](O)[C@@H]1OP(=O)([O-])[O-])[C@@H](O)C(=O)NCCC(=O)NCCS
- (6E)-3,5-dioxo-7-phenylhept-6-enoyl-[styrylpyrone synthase] (MNXM744047; metacycM:Styryl-Pyrone-1-3Ketide), C27H35N3O11PS*2, charge -1, SMILES [*]N[C@@H](COP(=O)([O-])OCC(C)(C)[C@@H](O)C(=O)NCCC(=O)NCCSC(=O)CC(=O)CC(=O)/C=C/C1=CC=CC=C1)C([*])=O

The same reaction in each source database:
- MetaCyc RXN-20998: (E)-cinnamoyl-CoA + 2 malonyl-CoA + a holo acp domain within a [polyketide synthase] + 2 H+ => (6E)-3,5-dioxo-7-phenylhept-6-enoyl-[styrylpyrone synthase] + 2 CO2 + 3 coenzyme A
